Pathway figure: Nrf2 Pathway in Ischemic Stroke: A Review
Paper: The Nrf2 Pathway in Ischemic Stroke: A Review. Marcelo Farina, et al. Molecules. 2021 Aug;26(16):5001. PMC8399750, F1
Possible Homo sapiens genes, matched automatically to the figure's text: KEAP1, NQO1, MARCO, CD36, IL17D, MAF, CALCOCO2, ULK1

Caption: General overview of the Nrf2 pathway. Major molecules and events modulating Nrf2 stability and activation, as well as main downstream protein targets and their functions are shown. (A) Nrf2 structure is composed by domains (i.e., Neh2 and Neh6) that, after redox or signaling regulation, affect Nrf2 stability. Under homeostatic conditions, Keap1 binds to Nrf2, directing this transcription factor to ubiquitination and subsequent degradation by the proteasome. Keap1 is a redox sensor that, upon oxidative thiol modification, loses its capability to repress Nrf2. Glycogen synthase kinase 3 (GSK-3)-mediated phosphorylation of Nrf2 represents an alternative mechanism, facilitating its ubiquitination and consequent degradation by the proteasome. (B) Under stress conditions (excessive accumulation of ROS, electrophilic molecules and proteotoxic stress), Nrf2-Keap1 interaction is disrupted and Nrf2 translocates into the nucleus, wherein it heterodimerizes with small Maf proteins (sMaf) and binds to an enhancer sequence termed ARE that is present in the regulatory regions of over 250 genes (ARE genes). (C) These ARE genes, whose encoded proteins participate in diverse cellular/metabolic events, display significant roles in counteracting imbalances in proteostasis, redox and inflammatory control. For a detailed review on the mechanisms mediating Nrf2 stability and activation, see []. CALCOCO2, calcium binding and coiled-coil domain 2; CD36, CD36 scavenger receptor; GPx, glutathione peroxidase; Gpx8, glutathione peroxidase 8; HO-1, heme oxygenase-1; IL 17D, interleukin-17D; NQO1, NADPH Quinone oxidoreductase enzyme; PSMB7, proteasome subunit b type-7; TrxR, thioredoxin reductase; ULK1, unc-51 like autophagy activating kinase 1.
